Kinetic measurements of one enzymatic reaction
Rattus norvegicus: thioredoxin-disulfide reductase (EC 1.8.1.9), Txnrd1 (O89049). Source: Interactions of quinones with thioredoxin reductase: a challenge to the antioxidant role of the mammalian selenoprotein (PMID 14604985).
  forward direction; rate law Ping Pong; recombinant; pH 7, 25 °C; kcat/Km(2,5-Dimethyl-3,6-diaziridinyl-1,4-benzoquinone) 4400 ± 300 M^-1 s^-1, concentration(2,5-Dimethyl-3,6-diaziridinyl-1,4-benzoquinone) 0 to 5e-05 M, kcat 0.16 ± 0.02 s^-1

Reaction: 2 H+ + 2 NADPH + 2,5-Dimethyl-3,6-diaziridinyl-1,4-benzoquinone <-> 2 NADP+ + 2,5-Dimethyl-3,6-diaziridinyl-hydroquinone (SABIO-RK)
MetaNetX Reaction: MNXR129896